Candidate Homo sapiens genes, from OCR of the figure and alias matching: GGCT, PGD, IDH1, HT

Caption: Differential changes in genes and metabolites involved in the glutathione (GSH) metabolism pathway under stress. Enzymes in the pathway are labeled by their gene symbols: GGCT (gamma-glutamylcyclotransferase), GST (glutathione S-transferase), PGD (6-phosphogluconate dehydrogenase), IDH1 (isocitrate dehydrogenase), and GGT (gamma-glutamyltranspeptidase). Changes in gene expression (DEGs) and metabolite levels (DAMs) are indicated as log2 fold changes relative to the control
Paper: Integrated Transcriptomic and Metabolomic Analyses Reveal Key Antioxidant Mechanisms in Dendrobium huoshanense Under Combined Salt and Heat Stress. Xingen Zhang, et al. Plants (Basel). 2025 Aug;14(15). PMC12348163, F7
Pathway figure: Differential changes in genes and metabolites involved in the glutathione (GSH) metabolism pathway under stress
